Pathway figure: Compounds used as anti-fibrotic therapies in other organs and their mode of action
Paper: Medical therapy of stricturing Crohn’s disease: what the gut can learn from other organs - a systematic review. Dominik Bettenworth, et al. Fibrogenesis Tissue Repair. 2014;7:5-5. PMC4230721, Figure 3
Possible Homo sapiens genes, matched automatically to the figure's text: MTOR, SMAD7, HGF

Caption: Compounds used as anti-fibrotic therapies in other organs and their mode of action. The blue boxes represent a major profibrotic pathway. Compounds are depicted in red, indicating their mechanism of action. Abs, antibodies; ALK, activin receptor-like kinase; AT, angiotensin; CTGF, connective tissue growth factor; ECM, extracellular matrix; HGF, hepatocyte growth factor; HMG-CoA, 3-hydroxy-3-methylglutaryl-coenzyme A; Inh, Inhibitor; IL, interleukin; MAPK, mitogen-activated protein kinase; mTOR, mammalian target of rapamycin; PPAR, peroxisome proliferator-activated receptor; SMAD, small mothers against decapentaplegic; TGF, transforming growth factor.
